RABL2A
Organism: Homo sapiens
Identifier: Q9UBK7
Protein name: Rab-like protein 2A

Regulation collected from pathway and interaction resources:
AR (Androgen receptor) regulates transcription of RABL2A [HTRIdb; PMID 20610535]
hsa-miR-1-3p targets the mRNA of RABL2A [miRecords; PMID 15685193]
Binding partners, no direction known: CEP19 [HINT, HuRI, IntAct; PMID 33961781, 25416956, 32296183]

Intercellular roles and location: intracellular